Organism: Oryctolagus cuniculus
Assembly: Homodimer

Components:
alpha-aminoacyl-tRNA (CHEBI:2651), 1 copy
EEF1A1 (Elongation factor 1-alpha 1, UniProt P68105), 2 copies

EC: 3.6.5
Rhea reactions: RHEA:19669
Evidence: biological system reconstruction evidence based on paralogy evidence used in manual assertion (ECO:0005546)
References: PMID 37082266, PMID 25326326, PMID 32875694

Complex: Translation elongation factor 1, EEF1A1 variant complex
Complex Portal accession: CPX-26578
Also called: Elongation initiation complex; Eukaryotic elongation factor 1 complex; eEF1A1 complex; Elongation Factor eEF1A1 complex

Complex catalyzes the GTP-dependent binding of aminoacyl-tRNA (aa-tRNA) to the ribosomes's A-site during the elongation phase of protein biosynthesis. EEF1A1 belongs to the eEF1A family and is highly homologous to EEF1A2 (Q71V39). Upon elongation initiation, GTP-bound eEF1A1 forms a ternary complex with aa-tRNA of any amino acid specificity. eEF1A1-GTP-aa-tRNA subsequently delivers aa-tRNA to the ribosomal pre-A site. aa-tRNA anticodon base-pairing to the mRNA codon in the A-site, promotes GTP hydrolysis, allowing aa-tRNA to be accommodated in the A-site. Eventually, the GDP-bound eEF1A1 leaves the ribosome. Ribosome-catalyzed peptide bond formation extends the protein chain, transferring it from the P-site peptidyl tRNA to the A-site aa-tRNA, extending it by one amino acid. The expression of EEF1A1 and EEF1A2 is thought to be mutually exclusive.

Properties: One molecule of the eEF1B complex successfully binds six molecules of this complex which facilitates the exchange of eEF1A2-bound GDP for another GTP molecule.

Gene Ontology: eukaryotic translation elongation factor 1 complex (GO:0005853); translation elongation factor activity (GO:0003746); translational elongation (GO:0006414); hydrolase activity (GO:0016787)